Peregrinol diphosphate
KEGG compound C21658
Also called: (13E)-9-Hydroxy-8alpha-labda-13-en-15-yl diphosphate

Reactions:
* Peregrinol diphosphate <=> Geranylgeranyl diphosphate + H2O (R11821, EC 4.2.1.174)
* Peregrinol diphosphate <=> (13R)-9,13-Epoxylabd-14-ene + Diphosphate (R11856, EC 4.2.3.189)
